Sufentanil
Canis lupus familiaris, Comparative Toxicogenomics Database, MeSH D017409

Effects on cell and tissue processes:
- Sufentanil results in decreased regulation of heart rate, in Cardiovascular System (PMID 2959181)
